Rex regulon
Arthrobacter sp. FB24, RegPrecise 3

Biological process: Energy metabolism
Effector: NADH
Regulator family: Rex
Regulator locus tag: Arth_3297
Regulog: Rex - Micrococcineae
Regulator type: Transcription factor
Regulation mode: repressor
Size: 7 genes in 5 operons
Method: comparative genomics reconstruction; positions are relative to the first gene's start codon

Regulated operons:
Operon ndh
  Site: TAGTGAAGATTTTCACAA at -37 (score 6)
  ndh (Arth_1152): NADH dehydrogenase (EC 1.6.99.3)
Operon whiB
  Site: TAGTGAATATTTTCACAA at -60 (score 6)
  whiB (Arth_2697): WhiB-family transcriptional regulator involved in differentiation and sporulation
Operon pdhA-pdhB-pdhC
  Site: TTGTGAGTATGGTCACAA at -113 (score 5.6)
  pdhA (Arth_1381): Pyruvate dehydrogenase E1 component, alpha subunit (EC 1.2.4.1)
  pdhB (Arth_1382): Pyruvate dehydrogenase E1 component, beta subunit (EC 1.2.4.1)
  pdhC (Arth_1383): Pyruvate dehydrogenase E2 (dihydrolipoamide acetyltransferase)
Operon pycA
  Site: TTGTGATGGTCGACACAA at -93 (score 5)
  pycA (Arth_1546): Pyruvate carboxyl transferase (EC 6.4.1.1)
Operon pckA
  Site: ATGTGACCTTACTCACAA at -167 (score 5.1)
  pckA (Arth_0667): Phosphoenolpyruvate carboxykinase [GTP] (EC 4.1.1.32)
